A KEGG ortholog group

## Functional classification
KEGG Orthology (KO) > Brite Hierarchies > Protein families: signaling and cellular processes > Transporters
Transporters > Solute carrier family (SLC) > SLC16: Monocarboxylate transporter
Transporters > Major facilitator superfamily (MFS) > Organic acid transporters > Monocarboxylate transporter (MCT) family

This ortholog is MFS transporter, MCT family, solute carrier family 16 (monocarboxylic acid transporters), member 13.
KEGG ortholog K08189
Symbol: SLC16A13

## Genes in model organisms
Homo sapiens (human): SLC16A13
Mus musculus (house mouse): Slc16a13
Rattus norvegicus (rat): Slc16a13
Danio rerio (zebrafish): slc16a13

## Cross-references
TC: 2.A.1.13

## References
Halestrap AP. The SLC16 gene family - structure, role and regulation in health and disease. Mol Aspects Med 34:337-49 (2013) doi:10.1016/j.mam.2012.05.003
